Automatic matches of the figure's words to Homo sapiens gene names (unchecked): SMS, KDSR, DES, UGT8, CERK

Caption: Diagram depicting ceramide synthesis and metabolism pathways. Ceramide generation takes place by three different pathways. The first one occurs at the plasma membrane in the presence of enzyme acid sphingomyelinase (ASMase). Hydrolysis of sphingomyelin in the presence of ASMase results in ceramide release. Secondly, the de novo pathway regulates ceramide generation by the condensation of palmitate and serine. 3-keto-dihydrosphingosine formed through this process is catabolized further to dihydroceramide. Ceramide generated in the endoplasmic reticulum is transported to the Golgi apparatus. This process is mediated by vesicle trafficking or by the involvement of ceramide transfer protein (CERT). Lastly, ceramide is generated by sphingolipids and glycosphingolipids degradation through the salvage pathway taking place in the late endosomes and the lysosomes. Ceramide can also be converted to complex sphingolipids. Abbreviations: CDase—ceramidase; CERK—ceramide kinase; CerS—ceramide synthase; DES—dihydroceramide desaturase; GalCase—galactosylceramidase; GalCS—galactosylceramide synthase; GCS—glucosylceramide synthase; GCase—glucocerebrosidase; KDSR—3-ketodihydrosphingosine reductase; S1P lyase—sphingosine-1-phosphate lyase; S1PPase—sphingosine-1-phosphate phosphatase; SK—sphingosine kinase; SMase—sphingomyelinase; SMS—sphingomyelin synthase; SPT—serine-palmitoyl transferase; UGCG—UDP-glucose ceramide glycosyltransferase; UGT8—UDP glycosyltransferase 8.
Paper: Involvement of Ceramide Signalling in Radiation-Induced Tumour Vascular Effects and Vascular-Targeted Therapy. Deepa Sharma, et al. Int J Mol Sci. 2022 Jun;23(12):6671. PMC9223569, F1
Pathway figure: Involvement of Ceramide Signalling in Radiation-Induced Tumour Vascular Effects and Vascular-Targeted Therapy
